Reaction: CMP-N-acetylneuraminate + NeuAc-alpha2->8NeuAc-alpha2->3Gal-beta1->4Glc-beta-FCHASE <-> Unknown + CMP (SABIO-RK)

Escherichia coli: alpha-N-acetylneuraminate alpha-2,8-sialyltransferase (EC 2.4.99.8). Source: Characterization of the alpha-2,8-polysialyltransferase from Neisseria meningitidis with synthetic acceptors, and the development of a self-priming polysialyltransferase fusion enzyme (PMID 18000029).
  NeuAc-alpha2->8NeuAc-alpha2->3Gal-beta1->4Glc-beta-FCHASE + CMP-N-acetylneuraminate => CMP + Unknown; activated by Mg2+; recombinant; pH 7.5, 37 °C; Km(NeuAc-alpha2->8NeuAc-alpha2->3Gal-beta1->4Glc-beta-FCHASE) 0.000145 M, concentration(CMP-N-acetylneuraminate) 0.0001 to 0.05 M, concentration(Mg2+) 0.01 M, concentration(NeuAc-alpha2->8NeuAc-alpha2->3Gal-beta1->4Glc-beta-FCHASE) 1e-05 to 0.005 M, Km(CMP-N-acetylneuraminate) 0.0032 M
Neisseria meningitidis: alpha-N-acetylneuraminate alpha-2,8-sialyltransferase (EC 2.4.99.8). Source: Characterization of the alpha-2,8-polysialyltransferase from Neisseria meningitidis with synthetic acceptors, and the development of a self-priming polysialyltransferase fusion enzyme (PMID 18000029).
  NeuAc-alpha2->8NeuAc-alpha2->3Gal-beta1->4Glc-beta-FCHASE + CMP-N-acetylneuraminate => CMP + Unknown; activated by Mg2+; rate law Michaelis-Menten; recombinant; pH 7.5, 37 °C; concentration(CMP-N-acetylneuraminate) 0.0001 to 0.05 M, concentration(Mg2+) 0.01 M, concentration(NeuAc-alpha2->8NeuAc-alpha2->3Gal-beta1->4Glc-beta-FCHASE) 0 to 0.0006 M, Km(NeuAc-alpha2->8NeuAc-alpha2->3Gal-beta1->4Glc-beta-FCHASE) 0.00012 M
  NeuAc-alpha2->8NeuAc-alpha2->3Gal-beta1->4Glc-beta-FCHASE + CMP-N-acetylneuraminate => CMP + Unknown; activated by Mg2+; recombinant; pH 7.5, 37 °C; concentration(CMP-N-acetylneuraminate) 0.0001 to 0.05 M, Km(CMP-N-acetylneuraminate) 0.0014 M, concentration(NeuAc-alpha2->8NeuAc-alpha2->3Gal-beta1->4Glc-beta-FCHASE) 1e-05 to 0.005 M, concentration(Mg2+) 0.01 M